(+)-cis-Sabinol (cpd01491) in ModelSEED biochemistry

formula C10H16O, charge 0, mass 152.0; SMILES C=C1[C@H](O)C[C@]2(C(C)C)C[C@H]12; InChIKey MDFQXBNVOAKNAY-BBBLOLIVSA-N

Synonyms: (1S,3R,5S)-4-methylidene-1-(propan-2-yl)bicyclo[3.1.0]hexan-3-ol; (1S,3R,5S)-sabinol; Sabinol

KEGG C02213; MetaCyc -CIS-SABINOL; ChEBI 15387

Formed in:
- NADPH + O2 + H+ + (+)-Sabinene => H2O + NADP + (+)-cis-Sabinol (rxn16775, EC 1.14.13.153)
Consumed in:
- NAD + (+)-cis-Sabinol <=> NADH + H+ + (+)-Sabinone (rxn02659, EC 1.1.1.228)